Reaction: AH2 (MNXM1105763) + all-trans-retinol (MNXM1363773) = A (MNXM35) + all-trans-13,14-dihydroretinol (MNXM4441)
Not balanced or not checked.

The same reaction in each source database:
- Rhea: all-trans-13,14-dihydroretinol + A = all-trans-retinol + AH2

Names: all-trans-retinol 13,14-reductase
EC numbers: 1.3.99.23 (all-trans-retinol 13,14-reductase)
Source identifiers: Rhea 19193
MetaNetX MNXR189426
